Caption: Red and blue (right panel) represent up- and downregulated in primary metabolites in the AgNP group compared to the CK group. Red and blue (left panel) indicate the relatively high and low content of the significantly differential VOCs in the AgNP and CK groups.
Paper: Changes in primary metabolites and volatile organic compounds in cotton seedling leaves exposed to silver ions and silver nanoparticles revealed by metabolomic analysis. Yong Yang, et al. PeerJ. 2022;10:e13336. PMC9035277, F7
Pathway figure: Proposed metabolic pathway and VOCs in cotton leaves exposed to AgNPs
